cytochrome C biogenesis protein CcmG Thiol:disulfide interchange protein DsbE (ccmG, PA1481); also called dsbE

Organism: Pseudomonas aeruginosa PAO1
Location: Cytoplasmic Membrane
General function: generation of precursor metabolites and energy, cytochrome complex assembly, cell redox homeostasis
Specific function: disulfide oxidoreductase activity, oxidoreductase activity